Oxalic Acid
Columbidae, Comparative Toxicogenomics Database, MeSH D019815

Oxalic Acid binds to protein:
- ME1 (PMID 7356971)

Interactions in context:
- [malic acid co-treated with manganese chloride co-treated with NADP] inhibits the reaction [Oxalic Acid binds to ME1 protein] (PMID 7356971)
- NADP promotes the reaction [Oxalic Acid binds to ME1 protein] (PMID 7356971)
